Organism: Aspergillus terreus

Member: O-methyltransferase pgmB, gene pgmB, UniProt A0A1W5SMT6, EC 2.1.1.-
  Function: O-methyltransferase; part of the gene cluster that mediates the biosynthesis of pleosporalin A, ascomycone A, as well as a third cryptic naphthoquinone derived pigment, all responsible for the coloration of conidia (PubMed:28471414, PubMed:35351612). Specifically methylates position C-6 of the pgmA product 3-acetonyl-1,6,8-trihydroxy-2-naphthaldehyde to yield fusarubinaldehyde (PubMed:35351612). The pathway begins with the biosynthesis of the cyclized heptaketide 3-acetonyl-1,6,8-trihydroxy-2-naphthaldehyde by the NR-PKS pgmA. The C-6 hydroxyl group is further methylated by the O-methyltransferase pgmB to yield fusarubinaldehyde which is in turn oxidized by the cytochrome P450 monooxygenase pgmC at C-9. The C-1 hydroxyl group is then methylated spontaneously. Although pgmE, pgmD and pgmH are essential for the production of pleosporalin A, it is not the case for the 2 other final products and it remains difficult to assign a specific function to each enzyme. PgmF and pgmG seem not to be involved in pigment biosynthesis although they were regulated by the cluster-specific transcription factor pgmR (Probable) (PubMed:35351612).
  Evidence for the pathway: experimental (PMID:35351612)
Member: Short chain dehydrogenase pgmD, gene pgmD, UniProt A0A1W5SR39, EC 1.1.1.-
  Function: Short chain dehydrogenase; part of the gene cluster that mediates the biosynthesis of pleosporalin A, ascomycone A, as well as a third cryptic naphthoquinone derived pigment, all responsible for the coloration of conidia (PubMed:28471414, PubMed:35351612). Essential for the production of pleosporalin A, but not the 2 other final products (PubMed:35351612). The pathway begins with the biosynthesis of the cyclized heptaketide 3-acetonyl-1,6,8-trihydroxy-2-naphthaldehyde by the NR-PKS pgmA. The C-6 hydroxyl group is further methylated by the O-methyltransferase pgmB to yield fusarubinaldehyde which is in turn oxidized by the cytochrome P450 monooxygenase pgmC at C-9. The C-1 hydroxyl group is then methylated spontaneously. Although pgmE, pgmD and pgmH are essential for the production of pleosporalin A, it is not the case for the 2 other final products and it remains difficult to assign a specific function to each enzyme. PgmF and pgmG seem not to be involved in pigment biosynthesis although they were regulated by the cluster-specific transcription factor pgmR (Probable) (PubMed:35351612).
  Evidence for the pathway: experimental (PMID:35351612)
Member: Methyltransferase pgmE, gene pgmE, UniProt A0A1W5SKE9, EC 2.1.1.-
  Function: Methyltransferase; part of the gene cluster that mediates the biosynthesis of pleosporalin A, ascomycone A, as well as a third cryptic naphthoquinone derived pigment, all responsible for the coloration of conidia (PubMed:28471414, PubMed:35351612). Essential for the production of pleosporalin A, but not the 2 other final products (PubMed:35351612). The pathway begins with the biosynthesis of the cyclized heptaketide 3-acetonyl-1,6,8-trihydroxy-2-naphthaldehyde by the NR-PKS pgmA. The C-6 hydroxyl group is further methylated by the O-methyltransferase pgmB to yield fusarubinaldehyde which is in turn oxidized by the cytochrome P450 monooxygenase pgmC at C-9. The C-1 hydroxyl group is then methylated spontaneously. Although pgmE, pgmD and pgmH are essential for the production of pleosporalin A, it is not the case for the 2 other final products and it remains difficult to assign a specific function to each enzyme. PgmF and pgmG seem not to be involved in pigment biosynthesis although they were regulated by the cluster-specific transcription factor pgmR (Probable) (PubMed:35351612).
  Evidence for the pathway: experimental (PMID:35351612)
Member: FAD-linked oxidoreductase pgmH, gene pgmH, UniProt A0A5M3Z5R2, EC 1.1.1.-
  Cofactors: FAD
  Function: FAD-linked oxidoreductase; part of the gene cluster that mediates the biosynthesis of pleosporalin A, ascomycone A, as well as a third cryptic naphthoquinone derived pigment, all responsible for the coloration of conidia (PubMed:28471414, PubMed:35351612). Essential for the production of pleosporalin A, but not the 2 other final products (PubMed:35351612). The pathway begins with the biosynthesis of the cyclized heptaketide 3-acetonyl-1,6,8-trihydroxy-2-naphthaldehyde by the NR-PKS pgmA. The C-6 hydroxyl group is further methylated by the O-methyltransferase pgmB to yield fusarubinaldehyde which is in turn oxidized by the cytochrome P450 monooxygenase pgmC at C-9. The C-1 hydroxyl group is then methylated spontaneously. Although pgmE, pgmD and pgmH are essential for the production of pleosporalin A, it is not the case for the 2 other final products and it remains difficult to assign a specific function to each enzyme. PgmF and pgmG seem not to be involved in pigment biosynthesis although they were regulated by the cluster-specific transcription factor pgmR (Probable) (PubMed:35351612).
  Evidence for the pathway: experimental (PMID:35351612)

Pathway: Pigment biosynthesis in Aspergillus terreus.
